Organism: Actinobacillus pleuropneumoniae serotype 3 (strain JL03)

Sub-pathway: oxaloacetate from (S)-malate (quinone route)
Step 1 of 1: Probable malate:quinone oxidoreductase, gene mqo (APJL_1446), UniProt B0BR13, EC 1.1.5.4
  (S)-malate + a quinone = a quinol + oxaloacetate [RHEA:46012]
  Cofactors: FAD
  Evidence for the pathway: by sequence model

Sub-pathway: succinate from succinyl-CoA (ligase route)
Step 1 of 1: Succinate--CoA ligase [ADP-forming] subunit beta, gene sucC (APJL_0479), UniProt B0BTV5, EC 6.2.1.5
  succinyl-CoA + ADP + phosphate => succinate + ATP + CoA [RHEA:17661]
  succinyl-CoA + GDP + phosphate => GTP + succinate + CoA [RHEA:22120]
  Cofactors: Mg(2+)
  Evidence for the pathway: by sequence model

Pathway: tricarboxylic acid cycle (carbohydrate metabolism) in Actinobacillus pleuropneumoniae serotype 3 (strain JL03).
